fenvalerate
Clarias batrachus, Comparative Toxicogenomics Database, MeSH C017690

Fenvalerate results in decreased activity of protein:
- CS, G6PD, LDH (PMID 15313449)
